Curated lipid reactions of one Homo sapiens enzyme (SwissLipids):

- H2O + 1,2-di-(9Z-octadecenoyl)-sn-glycero-3-phosphate => 1,2-di-(9Z-octadecenoyl)-sn-glycerol + phosphate [RHEA:43245]
- 1 H2O + 1 (9Z)-octadecenoyl-sn-glycero-3-phosphate => 1 (9Z)-octadecenoylglycerol + 1 phosphate [RHEA:50885]
- H2O + sphing-4-enine 1-phosphate => phosphate + sphing-4-enine [RHEA:27519]
- Ceramide phosphate (d18:1(4E)) + H2O => phosphate + Ceramide (d18:1(4E)) [RHEA:33744]
- 1,2-dihexadecanoyl-sn-glycero-3-phosphate + H2O => 1,2-dihexadecanoyl-sn-glycerol + phosphate [RHEA:43237]
- H2O + N-(octanoyl)-sphing-4-enine-1-phosphate => N-octanoylsphing-4-enine + phosphate [RHEA:62041]
- H2O + N-(9Z-octadecenoyl)-ethanolamine phosphate => N-(9Z-octadecenoyl) ethanolamine + phosphate [RHEA:62161]

This is PLPP3 (Phospholipid phosphatase 3, O14495), Homo sapiens.